CCDC183 (KIAA1984)
Signalling relations curated in SPIKE. Organism: Homo sapiens.

- Interacts with: RBPMS (Y2H) [PMID 16189514]; MDFI (Y2H) [PMID 16189514]; CALCOCO2 (Y2H) [PMID 16189514]